Candidate Homo sapiens genes, from OCR of the figure and alias matching: GRM2, EEF2, GSK3A, GSK3B, BDNF, MAPK3, MAPK1, AKT2, AKT3, AKT1, MAP2K1, MAP2K2, NTRK2

Caption: Proposed signalling pathways underlying the antidepressant actions of ketamine enantiomers and metabolites. Top: (S)-ketamine causes glutamate release via disinhibition of γ-aminobutyric acid (GABA) interneurons. Resulting glutamate surge stimulates α-amino-3-hydroxy-5-methyl-4-isoxazolepropionic acid (AMPA) receptors leading to release of brain-derived neurotrophic factor (BDNF) with resulting activation of tropomyosin kinase B (TrkB)-Akt-mammalian target of rapamycin complex 1 (mTORC1) signalling. This leads to increased synthesis of proteins required for synaptogenesis. (S)-ketamine and (S)-norketamine suppress resting N-Methyl-D-Aspartate (NMDA) receptor activity, deactivating eukaryotic elongation factor 2 (eEF2) kinase, resulting in reduced eEF2 phosphorylation, augmentation of BDNF synthesis and TrkB-mTORC1 activation. Bottom: (R)-ketamine causes glutamate release via disinhibition of GABA interneurons with activation of AMPA receptors and BDNF release but there may be an alternative pathway by which (R)-ketamine stimulates AMPA receptor transmission that still needs to be elucidated. (R)-ketamine may cause preferential activation of TrkB-MEK-ERK signalling pathway leading to synaptogenesis. (2R,6R)-HNK directly activates AMPA receptors and inhibition of group II metabotropic glutamate (mGlu2) receptors may also be involved in this metabolite’s antidepressant actions.
Paper: Ketamine: A tale of two enantiomers. Luke A Jelen, et al. J Psychopharmacol. 2021 Feb;35(2):109-123. PMC7859674, F3
Pathway figure: Proposed signalling pathways underlying the antidepressant actions of ketamine enantiomers and metabolites
